Pathway figure: Relationship between MetS and skin diseases
Paper: Metabolic syndrome and dermatological diseases: association and treatment. Jiali Xia, et al. Nutr Metab (Lond). 2025;22(NA). PMC12057268, F2
Automatic matches of the figure's words to Homo sapiens gene names (unchecked): SOD2, SOD2-OT1, IL17A, TNF, IL1B, IGFBP1, IGFBP2, IGFBP3, IGFBP4, IGFBP5, IGFBP6, IGFBP7, IGF1, IGF1R

Caption: Relationship between MetS and skin diseases. MetS is associated with various skin diseases through multiple pathways. These pathways include oxidative stress leading to DNA and protein damage, IR contributing to hyperinsulinemia, lipid metabolism abnormalities affecting steroid synthesis, chronic inflammation mediated by cytokines, including TNF-α and IL-1, and genetic factors influencing susceptibility to conditions such as psoriasis and vitiligo. The interconnected mechanisms highlight the complexity of managing skin diseases in patients with MetS
